MNXR180723: acyl-CoA: diacylglycerol acyltransferase (18:1(9Z))

Reaction: (9Z)-octadecenoyl-CoA (MNXM1364155) + 1,2-Diacyl-sn-glycerol (1-(11Z)-octadecenoyl,2-(9Z)-octadecenoyl, 18:1(11Z)/18:1(9Z)) (MNXM145566) = CoA (MNXM727276) + Triacylglycerol (18:1(11Z)/18:1(9Z)/18:1(9Z)) (MNXM728171)
Not balanced or not checked.
Compounds:
- (9Z)-octadecenoyl-CoA (MNXM1364155; chebi:57387), C39H64N7O17P3S, charge -4, SMILES CCCCCCCC/C=C\CCCCCCCC(=O)SCCNC(=O)CCNC(=O)[C@H](O)C(C)(C)COP(=O)([O-])OP(=O)([O-])OC[C@H]1O[C@@H](N2C=NC3=C2N=CN=C3N)[C@H](O)[C@@H]1OP(=O)([O-])[O-]
- 1,2-Diacyl-sn-glycerol (1-(11Z)-octadecenoyl,2-(9Z)-octadecenoyl, 18:1(11Z)/18:1(9Z)) (MNXM145566; biggM:12dgr18111Z1819Z)
- CoA (MNXM727276; chebi:57287), C21H32N7O16P3S, charge -4, SMILES CC(C)(COP(=O)([O-])OP(=O)([O-])OC[C@H]1O[C@@H](N2C=NC3=C2N=CN=C3N)[C@H](O)[C@@H]1OP(=O)([O-])[O-])[C@@H](O)C(=O)NCCC(=O)NCCS
- Triacylglycerol (18:1(11Z)/18:1(9Z)/18:1(9Z)) (MNXM728171; seedM:cpd30590)

The same reaction in each source database:
- ModelSEED rxn34826 (acyl-CoA: diacylglycerol acyltransferase (18:1(9Z)); R_ACOADAGAT18111Z1819Z1819Z): Oleoyl-CoA + 1,2-Diacyl-sn-glycerol (1-(11Z)-octadecenoyl,2-(9Z)-octadecenoyl, 18:1(11Z)/18:1(9Z)) = CoA + Triacylglycerol (18:1(11Z)/18:1(9Z)/18:1(9Z))
